Organism: Rhizomucor pusillus

Sub-pathway: L-leucine from 3-methyl-2-oxobutanoate
Step 2 of 4: 3-isopropylmalate dehydratase, gene LEUA, UniProt P55251, EC 4.2.1.33
  (2R,3S)-3-isopropylmalate = (2S)-2-isopropylmalate [RHEA:32287]
  Cofactors: [4Fe-4S] cluster

Pathway: L-leucine biosynthesis (amino-acid biosynthesis) in Rhizomucor pusillus.
